Reaction: L-beta-isoaspartate residue (CHEBI:90596) + S-adenosyl-L-methionine zwitterion (CHEBI:59789) => S-adenosyl-L-homocysteine zwitterion (CHEBI:57856) + L-aspartic acid alpha-methyl ester residue (CHEBI:90598)

Mechanism proposal 1 (rating 3 of 3): PIMT catalyses the transfer of a methyl group from S-adenosyl-L-methionine (SAM) to the alpha-carboxylate side chain of the isoaspartyl residue. Through this transfer, the isoaspartyl group becomes activated for conversion back to the succinimide via a nonenzymatic attack of the nitrogen lone pair of the beta-peptide group on the alpha-carboxylate group. Once back in the succinimide form, hydrolysis can again occur at either carbonyl carbon, converting the protein to the aspartate form or regenerating the isoaspartate. This process cannot restore the amino group to the side chain of an original asparagine, but the pathway can restore the correct configuration to the protein backbone.
Step 1. In an SN2 reaction the carboxylate oxygen of the isoaspartyl group attacks the methyl of SAM. This forms the product and SAH.
Chemical components: overall reactant used, cofactor used, overall product formed, bimolecular nucleophilic substitution
References: (PMID:11700066); (PMID:11080641); (PMID:14596598)

Catalytic residues:
- Ser59 (Ser59 in PDB 1dl5 chain A, CATH 3.40.50.150): electrostatic stabiliser

The enzyme is protein-L-isoaspartate(D-aspartate) O-methyltransferase (EC 2.1.1.77), M-CSA entry 692. Reference protein: pcm (Q56308) of Thermotoga maritima (strain ATCC 43589 / DSM 3109 / JCM 10099 / NBRC 100826 / MSB8).
Formation of isoaspartyl residues is one of several processes that damage proteins as they age. Protein L-isoaspartate (D-aspartate) O-methyltransferase (PIMT) is a conserved and nearly ubiquitous enzyme that catalyzes the repair of proteins damaged by isoaspartyl formation.
